Citrate cycle (TCA cycle) /// Oxidative phosphorylation in an organism that the file does not name
Subsystem of OptFlux repository model iCM925, a genome-scale metabolic model of an organism that the file does not name. It holds 2 reactions and 1 gene.

- fum + mql8 => mqn8 + succ in the cytoplasm. Fumarate reductase, encoded by Cbei_0793.
- fum + q8h2 => q8 + succ in the cytoplasm. Fumarate reductase, encoded by Cbei_0793.